EC 2.7.1.1: hexokinase (BRENDA) (part 13 of 17)
Reaction: ATP + D-hexose = ADP + D-hexose 6-phosphate

Protein in Helianthus annuus: HXK1 (B8K2W7) [Troncoso-Ponce 2011]
Substrates and products in Helianthus annuus: ATP + D-fructose -> ADP + D-fructose 6-phosphate [Troncoso-Ponce 2011]; ATP + D-glucose -> ADP + D-glucose 6-phosphate [Troncoso-Ponce 2011]; ATP + D-mannose -> ADP + D-mannose 6-phosphate [Troncoso-Ponce 2011]; CTP + D-glucose -> CDP + D-glucose 6-phosphate [Troncoso-Ponce 2011]; GTP + D-glucose -> GDP + D-glucose 6-phosphate [Troncoso-Ponce 2011]; UTP + D-glucose -> UDP + D-glucose 6-phosphate [Troncoso-Ponce 2011]
Inhibitors (-) in Helianthus annuus: ADP [Troncoso-Ponce 2011]
KM in Helianthus annuus: 0.01911 mM for D-mannose (pH 7.0, 22°C) [Troncoso-Ponce 2011]; 0.02164 mM for D-mannose (pH 7.6, 22°C) [Troncoso-Ponce 2011]; 0.02339 mM for D-mannose (pH 8.2, 22°C) [Troncoso-Ponce 2011]; 0.03054 mM for ATP (pH 7.6, 22°C) [Troncoso-Ponce 2011]; 0.0338 mM for D-glucose (pH 7.0, 22°C) [Troncoso-Ponce 2011]; 0.034 mM for D-glucose (pH 8.2, 22°C) [Troncoso-Ponce 2011]; 0.03872 mM for D-glucose (pH 7.6, 22°C) [Troncoso-Ponce 2011]; 0.06948 mM for ATP (pH 8.2, 22°C) [Troncoso-Ponce 2011]; 0.08816 mM for ATP (pH 7.0, 22°C) [Troncoso-Ponce 2011]; 0.654 mM for GTP (pH 8.2, 22°C) [Troncoso-Ponce 2011]; 0.717 mM for GTP (pH 7.0, 22°C) [Troncoso-Ponce 2011]; 0.788 mM for GTP (pH 7.6, 22°C) [Troncoso-Ponce 2011]; 1.162 mM for UTP (pH 7.0, 22°C) [Troncoso-Ponce 2011]; 1.598 mM for UTP (pH 7.6, 22°C) [Troncoso-Ponce 2011]; 1.791 mM for UTP (pH 8.2, 22°C) [Troncoso-Ponce 2011]; 1.993 mM for CTP (pH 7.6, 22°C) [Troncoso-Ponce 2011]; 2.317 mM for CTP (pH 8.2, 22°C) [Troncoso-Ponce 2011]; 3.625 mM for D-fructose (pH 7.0, 22°C) [Troncoso-Ponce 2011]; 4.567 mM for D-fructose (pH 7.6, 22°C) [Troncoso-Ponce 2011]; 5.145 mM for D-fructose (pH 8.2, 22°C) [Troncoso-Ponce 2011]
Specific activity in Helianthus annuus: 19.3 µmol/min/mg (pH 7.6, 22°C) [Troncoso-Ponce 2011]
Expression in Helianthus annuus: up-regulated (higher levels in heterotrophic tissues, developing seeds and roots, than in photosynthetic ones. A time course of HXK activity and expression in seeds shows that the highest HXK levels are found at the early stages of reserve compounds, lipids and proteins accumulation) [Troncoso-Ponce 2011]
Source tissue in Helianthus annuus: cotyledon [Troncoso-Ponce 2011]; root [Troncoso-Ponce 2011]; seed [Troncoso-Ponce 2011]; stem [Troncoso-Ponce 2011]
Subunits in Helianthus annuus: monomer (gel filtration) [Troncoso-Ponce 2011]
Molecular weight in Helianthus annuus: 52600 Da (predicted from cDNA) [Troncoso-Ponce 2011]
pH optimum in Helianthus annuus: 7.6 (optimal pH) [Troncoso-Ponce 2011]
Temperature optimum in Helianthus annuus: 22 °C [Troncoso-Ponce 2011]
pH stability in Helianthus annuus: 7 (enzyme shows only 40% activity at pH 7.0) [Troncoso-Ponce 2011]
Thermal stability in Helianthus annuus: 40 °C (enzyme retains 80% activity at 40°C) [Troncoso-Ponce 2011]; 48 °C (enzyme shows no activity above 48°C) [Troncoso-Ponce 2011]
Cloning in Helianthus annuus: a truncated version, without the 24 N-terminal residues, is heterologously expressed in Escherichia coli [Troncoso-Ponce 2011]
Purification in Helianthus annuus: using immobilized metal ion affinity chromatography [Troncoso-Ponce 2011]
Names used in Helianthus annuus: HaHXK1 [Troncoso-Ponce 2011]

Protein in Eimeria tenella: studied in [Schmatz D.M.; Baginsky W.F.; Turner 1989]; A0A172WCE4 [Sun 2016]
Substrates and products in Eimeria tenella: ATP + D-fructose -> ADP + D-fructose 6-phosphate [Schmatz D.M.; Baginsky W.F.; Turner 1989, Sun 2016]; ATP + D-glucose -> ADP + D-glucose 6-phosphate [Schmatz D.M.; Baginsky W.F.; Turner 1989, Sun 2016]; ATP + 2-deoxy-D-glucose -> ADP + 2-deoxy-D-glucose 6-phosphate [Sun 2016]; ATP + D-mannose -> ADP + D-mannose 6-phosphate (poor substrate) [Sun 2016]; no substrate: D-galactose [Sun 2016]
Inhibitors (-) in Eimeria tenella: mangiferin [Sun 2016]; quercetin [Sun 2016]
IC50 in Eimeria tenella: 0.007 mM for quercetin (pH 9.0, 36°C) [Sun 2016]; 0.086 mM for mangiferin (pH 9.0, 36°C) [Sun 2016]
KM in Eimeria tenella: 0.5 mM for D-fructose (41°C, pH 7.5) [Schmatz D.M.; Baginsky W.F.; Turner 1989]; 2 mM for D-fructose (25°C, pH 7.5) [Schmatz D.M.; Baginsky W.F.; Turner 1989]; 0.67 mM for D-glucose (wild-type, pH 9.0, 36°C) [Sun 2016]; 5.66 mM for 2-deoxy-D-glucose (wild-type, pH 9.0, 36°C) [Sun 2016]; 13.76 mM for D-fructose (wild-type, pH 9.0, 36°C) [Sun 2016]; 16.9 mM for D-glucose (mutant D217H, pH 9.0, 36°C) [Sun 2016]; 25.41 mM for D-mannose (wild-type, pH 9.0, 36°C) [Sun 2016]; 26.4 mM for D-glucose (mutant N216K, pH 9.0, 36°C) [Sun 2016]
kcat in Eimeria tenella: 0.025 s-1 for D-mannose (wild-type, pH 9.0, 36°C) [Sun 2016]; 1.5 s-1 for D-fructose (wild-type, pH 9.0, 36°C) [Sun 2016]; 10.8 s-1 for D-glucose (mutant N216K, pH 9.0, 36°C) [Sun 2016]; 33.7 s-1 for 2-deoxy-D-glucose (wild-type, pH 9.0, 36°C) [Sun 2016]; 39.7 s-1 for D-glucose (mutant D217H, pH 9.0, 36°C) [Sun 2016]; 219 s-1 for D-glucose (wild-type, pH 9.0, 36°C) [Sun 2016]
Specific activity in Eimeria tenella: 2 µmol/min/mg (41°C, pH 7.5) [Schmatz D.M.; Baginsky W.F.; Turner 1989]
Source tissue in Eimeria tenella: oocyst [Schmatz D.M.; Baginsky W.F.; Turner 1989]; oocyte [Sun 2016]
Variants in Eimeria tenella: D217H (about 7% of wild-type activity) [Sun 2016]; N216K (about 2% of wild-type activity) [Sun 2016]; S159P (complete loss of activity) [Sun 2016]
Subunits in Eimeria tenella: x * 50500, calculated, x * 50000, SDS-PAGE [Sun 2016]
Molecular weight in Eimeria tenella: 50000 Da [Sun 2016]; 50500 Da [Sun 2016]
pH optimum in Eimeria tenella: 8.5 [Schmatz D.M.; Baginsky W.F.; Turner 1989]; 9 [Sun 2016]
pH range in Eimeria tenella: 7.5-9 [Schmatz D.M.; Baginsky W.F.; Turner 1989]
Temperature optimum in Eimeria tenella: 45 °C [Schmatz D.M.; Baginsky W.F.; Turner 1989]; 36 °C [Sun 2016]
Temperature range in Eimeria tenella: 30-47 °C [Schmatz D.M.; Baginsky W.F.; Turner 1989]
pI in Eimeria tenella: 5.7 (calculated) [Sun 2016]

Protein in Schizosaccharomyces pombe: 2 isozymic forms [Tsai 1998]; hxk2 (P50521), hxk1 (Q09756) (hxk2 (P50521): hexokinase 2; hxk1 (Q09756): hexokinase 1) [Petit 1996]
Reaction and mechanism in Schizosaccharomyces pombe: ATP + D-hexose = ADP + D-hexose 6-phosphate (equilibrium random Bi Bi mechanism with formation of the abortive enzyme-ADP-glucose complex) [Tsai 1998]
Natural substrates and products in Schizosaccharomyces pombe: D-glucose + ATP -> D-glucose 6-phosphate + ADP (enzyme of the glucose-phosphate branch of the oxidative pentose phosphate pathway) [Tsai 1998]
Substrates and products in Schizosaccharomyces pombe: D-glucose + ATP -> ADP + D-glucose 6-phosphate [Tsai 1998]; D-fructose + ATP -> ADP + D-fructose 6-phosphate (higher activity than with glucose or mannose) [Petit 1996]; D-glucose + ATP -> ADP + D-glucose 6-phosphate (11% of the activity with fructose) [Petit 1996]; D-glucose + ATP -> ADP + D-glucose 6-phosphate (59% of the activity with fructose) [Petit 1996]; D-mannose + ATP -> ADP + D-mannose 6-phosphate (42% of the activity with fructose) [Petit 1996]; D-mannose + ATP -> ADP + D-mannose 6-phosphate (23% of the activity with fructose) [Petit 1996]
Cofactors in Schizosaccharomyces pombe: ATP [Tsai 1998, Petit 1996]
Metals and ions in Schizosaccharomyces pombe: Mg2+ (activation is associated with an increase in the maximal velocity by its interaction with the ternary complex to facilitate the transfer of the phosphoryl group) [Tsai 1998]; Mg2+ (strict requirement for divalent metal ions) [Tsai 1998]; Mg2+ (maximal activity at 1 mM Mg2+, can be partially replaced by Mn2+) [Tsai 1998]
Activators (+) in Schizosaccharomyces pombe: hxk1+ expression increases strongly during growth in fructose or glycerol [Petit 1996]; hxk2+ expression is highest during growth in glycerol [Petit 1996]
Inhibitors (-) in Schizosaccharomyces pombe: ADP (noncompetitive to glucose, competitive to ATP) [Tsai 1998]; Mg2+ (at 10 mM, slight) [Tsai 1998]; 2-deoxy-D-glucose [Petit 1996]; D-glucosamine [Petit 1996]; not inhibited by trehalose 6-phosphate; not inhibited by trehalose 6-phosphate [Petit 1996]
Ki in Schizosaccharomyces pombe: 0.5 mM for 2-deoxy-D-glucose (fructose as substrate) [Petit 1996]; 2.1 mM for D-glucosamine (fructose as substrate) [Petit 1996]; 4 mM for 2-deoxy-D-glucose (fructose as substrate) [Petit 1996]; 11 mM for D-glucosamine (fructose as substrate) [Petit 1996]
KM in Schizosaccharomyces pombe: 0.07 mM for D-mannose [Petit 1996]; 0.13 mM for D-mannose [Petit 1996]; 0.16 mM for D-glucose [Petit 1996]; 1.5 mM for D-fructose [Petit 1996]; 8.4-8.5 mM for D-glucose [Petit 1996]
Specific activity in Schizosaccharomyces pombe: 20.25 µmol/min/mg (at pH 7.2) [Tsai 1998]
Subunits in Schizosaccharomyces pombe: dimer (2 * 47500, SDS-PAGE) [Tsai 1998]; monomer (1 * 50000, calculated from the amino acid sequence) [Petit 1996]; monomer (1 * 53000, calculated from the amino acid sequence) [Petit 1996]
Molecular weight in Schizosaccharomyces pombe: 47500 Da (2 * 47500, SDS-PAGE) [Tsai 1998]; 88000 Da (gel filtration) [Tsai 1998]; 50000 Da (gel filtration) [Petit 1996]; 53000 Da (gel filtration) [Petit 1996]
pH optimum in Schizosaccharomyces pombe: 7.2 (assay at) [Tsai 1998]
Cloning in Schizosaccharomyces pombe: genes hxk1+ and hxk2+, encoding hexokinases 1 and 2, are cloned, sequenced and expressed in Saccharomyces cerevisiae WF8-2C [Petit 1996]
Purification in Schizosaccharomyces pombe: 253fold, major isoenzyme form [Tsai 1998]

Protein in Solanum chacoense: studied in [Claeyssen 2007]; Q3S2I3 [Claeyssen 2006]
Substrates and products in Solanum chacoense: ATP + D-fructose -> ADP + D-fructose 6-phosphate [Claeyssen 2006]; ATP + D-glucose -> ADP + D-glucose 6-phosphate [Claeyssen 2006]; ATP + D-mannose -> ADP + D-mannose 6-phosphate [Claeyssen 2006]; CTP + D-glucose -> CDP + D-glucose 6-phosphate [Claeyssen 2006]; GTP + D-glucose -> GDP + D-glucose 6-phosphate [Claeyssen 2006]; TTP + D-glucose -> TDP + D-glucose 6-phosphate [Claeyssen 2006]; UTP + D-glucose -> UDP + D-glucose 6-phosphate [Claeyssen 2006]
Inhibitors (-) in Solanum chacoense: ADP (0.1 mM, 60% inhibition) [Claeyssen 2007]; D-glucose 6-phosphate has no effect [Claeyssen 2007]; ADP (0.5 mM, 43% inhibition) [Claeyssen 2006]; D-glucosamine (20 mM, 67% inhibition) [Claeyssen 2006]; D-mannose (10 mM, 88% loss of activity) [Claeyssen 2006]
KM in Solanum chacoense: 0.023 mM for D-glucose (30°C, pH 8.0) [Claeyssen 2006]; 0.03 mM for D-mannose (30°C, pH 8.0) [Claeyssen 2006]; 0.061 mM for ATP (30°C, pH 8.0) [Claeyssen 2006]; 0.231 mM for GTP (30°C, pH 8.0) [Claeyssen 2006]; 0.231 mM for TTP (30°C, pH 8.0) [Claeyssen 2006]; 2 mM for CTP (30°C, pH 8.0) [Claeyssen 2006]; 2.2 mM for UTP (30°C, pH 8.0) [Claeyssen 2006]; 5.2 mM for D-fructose (30°C, pH 8.0) [Claeyssen 2006]
kcat in Solanum chacoense: 0.85 s-1 for GTP (30°C, pH 8.0) [Claeyssen 2006]; 1.42 s-1 for TTP (30°C, pH 8.0) [Claeyssen 2006]; 1.61 s-1 for CTP (30°C, pH 8.0) [Claeyssen 2006]; 3.02 s-1 for UTP (30°C, pH 8.0) [Claeyssen 2006]; 3.3 s-1 for D-glucose (30°C, pH 8.0) [Claeyssen 2006]; 3.5 s-1 for ATP (30°C, pH 8.0) [Claeyssen 2006]; 3.69 s-1 for D-fructose (30°C, pH 8.0) [Claeyssen 2006]; 3.78 s-1 for D-mannose (30°C, pH 8.0) [Claeyssen 2006]; 5.01 s-1 for D-glucose (30°C, pH 8.0) [Claeyssen 2006]
Specific activity in Solanum chacoense: 5.3 µmol/min/mg [Claeyssen 2006]
Localisation in Solanum chacoense: plasma membrane [Claeyssen 2006]
Source tissue in Solanum chacoense: tuber [Claeyssen 2007]
pH optimum in Solanum chacoense: 8.7 [Claeyssen 2006]
pH range in Solanum chacoense: 7.7-8.7 (ScHK2 activity decreases sharply (3fold) within a narrow range from pH 8.7 down to pH 7.7) [Claeyssen 2006]
Cloning in Solanum chacoense: expressed as a hexahistidine-tagged protein in Escherichia coli [Claeyssen 2006]
Purification in Solanum chacoense: full length recombinant protein [Claeyssen 2006]
Names used in Solanum chacoense: ScHK2 [Claeyssen 2007, Claeyssen 2006]

Protein in Entamoeba histolytica: 2 isoenzymes: HXK1 and HXK2 [Kroschewski 2000]
Natural substrates and products in Entamoeba histolytica: D-glucose + ATP -> D-glucose 6-phosphate + ADP (initial enzyme of glycolysis) [Kroschewski 2000]; D-glucose + ATP -> D-glucose 6-phosphate + ADP (at high energy charge HXK1 may be involved in glycolysis and in some biosynthetic processes, e.g. phosphorylating mannose or glucose for the later integration into membrane components, at low energy charge HXK1 could be inhibited by AMP and ADP, and HXK2 would be more active and could keep up glucokinase activity for glycolysis) [Kroschewski 2000]
Substrates and products in Entamoeba histolytica: D-glucose + ATP -> ADP + D-glucose 6-phosphate (good substrate) [Kroschewski 2000]; D-mannose + ATP -> ADP + D-mannose 6-phosphate (HXK1: good substrate, HXK2: much lower phosphorylation rate than of HXK1) [Kroschewski 2000]; not: fructose [Kroschewski 2000]; not: D-galactose [Kroschewski 2000]
Cofactors in Entamoeba histolytica: ATP [Kroschewski 2000]
Activators (+) in Entamoeba histolytica: glucose 6-phosphate (recombinant HXK1: at 10 mM 13% activation, at 20 mM 31% activation, recombinant HXK2: at 10 mM 23% activation, at 20 mM 48% activation) [Kroschewski 2000]
Inhibitors (-) in Entamoeba histolytica: adenosine (at 10 mM, recombinant HXK1: 36% inhibition, recombinant HXK2: 5% inhibition) [Kroschewski 2000]; ADP (strong, recombinant HXK1 and 2, HXK1 is more sensitive to inhibition than HXK2) [Kroschewski 2000]; AMP (strong, recombinant HXK1 and 2, HXK1 is more sensitive to inhibition than HXK2) [Kroschewski 2000]; not inhibited by D-glucose 6-phosphate [Kroschewski 2000]
Ki in Entamoeba histolytica: 0.00065 mM for AMP (recombinant HXK1, at 30°C, pH 8) [Kroschewski 2000]; 0.031 mM for AMP (recombinant HXK2, at 30°C, pH 8) [Kroschewski 2000]; 0.036 mM for ADP (recombinant HXK1, at 30°C, pH 8) [Kroschewski 2000]; 0.193 mM for ADP (recombinant HXK2, at 30°C, pH 8) [Kroschewski 2000]
KM in Entamoeba histolytica: of HXK1 mutants with modified active site [Kroschewski 2000]; 0.047 mM for D-glucose (recombinant HXK2, at 30°C, pH 8) [Kroschewski 2000]; 0.059 mM for D-glucose (recombinant HXK1, at 30°C, pH 8) [Kroschewski 2000]; 0.183 mM for ATP (recombinant HXK1, at 30°C, pH 8) [Kroschewski 2000]; 0.654 mM for ATP (recombinant HXK2, at 30°C, pH 8) [Kroschewski 2000]; 1.03 mM for D-mannose (recombinant HXK1, at 30°C, pH 8) [Kroschewski 2000]; 2 mM for D-mannose (recombinant HXK2, at 30°C, pH 8) [Kroschewski 2000]
kcat in Entamoeba histolytica: 195 s-1 for D-glucose (recombinant HXK2, at 30°C, pH 8) [Kroschewski 2000]; 284 s-1 for D-glucose (recombinant HXK1, at 30°C, pH 8) [Kroschewski 2000]
Variants in Entamoeba histolytica: HXK1 mutants with modified active sites [Kroschewski 2000]
Subunits in Entamoeba histolytica: x * about 50000, HXK1 and 2 [Kroschewski 2000]
pH optimum in Entamoeba histolytica: 8 (assay at) [Kroschewski 2000]; 8-9 (recombinant HXK1 and 2: maximum activity, HXK1 is clearly more active than HXK2 around pH 6-7.5) [Kroschewski 2000]
pH range in Entamoeba histolytica: 6-9 (recombinant HXK1 and 2, significant activity between the range) [Kroschewski 2000]
Temperature optimum in Entamoeba histolytica: 30 °C (assay at) [Kroschewski 2000]; 45 °C (recombinant HXK1 and 2) [Kroschewski 2000]
Temperature range in Entamoeba histolytica: 25 °C (HXK1: 40% of maximum activity, HXK2: 28% of maximum activity) [Kroschewski 2000]; 37 °C (HXK1: 78% of maximum activity, HXK2: 69% of maximum activity) [Kroschewski 2000]
pH stability in Entamoeba histolytica: 4 (recombinant HXK1 and 2 precipitate and lose all activity) [Kroschewski 2000]
Cloning in Entamoeba histolytica: cDNAs coding for HXK1 and HXK2 are cloned and expressed in Escherichia coli K38 [Kroschewski 2000]
Purification in Entamoeba histolytica: recombinant HXK1 and HXK2, expressed in Escherichia coli K38 [Kroschewski 2000]

Protein in Thermoproteus tenax: hxk (Q7ZAH1) (Kra 1, i.e. DSM 2078) [Doerr 2003]
Natural substrates and products in Thermoproteus tenax: D-glucose + ATP -> D-glucose 6-phosphate + ADP (carbohydrate metabolism) [Doerr 2003]
Substrates and products in Thermoproteus tenax: ATP + 2-deoxy-D-glucose -> ADP + 2-deoxy-D-glucose 6-phosphate [Doerr 2003]; D-fructose + ATP -> ADP + D-fructose 6-phosphate [Doerr 2003]; D-glucose + ATP -> ADP + D-glucose 6-phosphate (preferred specificity for glucose) [Doerr 2003]; D-mannose + ATP -> ADP + D-mannose 6-phosphate [Doerr 2003]; GTP + D-glucose -> GDP + D-glucose 6-phosphate (18% of the activity with ATP) [Doerr 2003]; ITP + D-glucose -> IDP + D-glucose 6-phosphate (40% of the activity with ATP) [Doerr 2003]; not: ADP [Doerr 2003]; not: ribose, xylose, phosphorylated hexoses, UDP, polyphosphates [Doerr 2003]; not: D-galactose [Doerr 2003]; not: CTP [Doerr 2003]; UTP + D-glucose -> UDP + D-glucose 6-phosphate (17% of the activity with ATP) [Doerr 2003]
Cofactors in Thermoproteus tenax: ATP [Doerr 2003]
Metals and ions in Thermoproteus tenax: Mg2+ (strict requirement for divalent metal ions) [Doerr 2003]; Mn2+ (strict requirement for divalent metal ions) [Doerr 2003]; Mn2+ (Mg2+ can be partially replaced by Mn2+) [Doerr 2003]
Inhibitors (-) in Thermoproteus tenax: ADP [Doerr 2003]; AMP [Doerr 2003]; D-glucose 6-phosphate [Doerr 2003]; diphosphate (1 mM, 70% inhibition) [Doerr 2003]; EDTA (2.5 mM, complete inhibition) [Doerr 2003]; phosphate [Doerr 2003]; UDP [Doerr 2003]
KM in Thermoproteus tenax: 0.043 mM for D-mannose (at 50°C, pH 7.5) [Doerr 2003]; 0.058 mM for D-glucose (at 50°C, pH 7.5) [Doerr 2003]; 0.187 mM for 2-deoxy-D-glucose (at 50°C, pH 7.5) [Doerr 2003]; 0.29 mM for ATP (at 50°C, pH 7.5) [Doerr 2003]; 0.734 mM for D-fructose (at 50°C, pH 7.5) [Doerr 2003]
Subunits in Thermoproteus tenax: monomer (1 * 32543, calculated from the amino acid sequence, x * 33000, SDS-PAGE) [Doerr 2003]
Molecular weight in Thermoproteus tenax: 32543 Da (1 * 32543, calculated from the amino acid sequence, x * 33000, SDS-PAGE) [Doerr 2003]; 33000 Da (1 * 32543, calculated from the amino acid sequence, x * 33000, SDS-PAGE) [Doerr 2003]; 40000 Da (gel filtration) [Doerr 2003]
pH optimum in Thermoproteus tenax: 7.5 (assay at) [Doerr 2003]
Temperature optimum in Thermoproteus tenax: 50 °C (assay at) [Doerr 2003]
Cloning in Thermoproteus tenax: hxk gene encoding hexokinase is cloned, sequenced and expressed in Escherichia coli, member of the so-called ROK family, genomic organization of the orfX-hxk operon, hxk gene encodes a 301 amino acids protein [Doerr 2003]
Purification in Thermoproteus tenax: recombinant hexokinase, expressed in Escherichia coli [Doerr 2003]

Protein in Toxoplasma gondii: HXK (Q969A8) (RH strain) [Saito 2002]
Natural substrates and products in Toxoplasma gondii: D-glucose + ATP -> D-glucose 6-phosphate + ADP (first step of the glycolytic pathway, physiological function of membrane-bound hexokinase in the tachyzoite: glucose channeling with a glucose/hexose transporter) [Saito 2002]; D-glucose + ATP -> D-glucose 6-phosphate + ADP (rate-limiting step in the glycolysis) [Saito 2002]
Substrates and products in Toxoplasma gondii: D-fructose + ATP -> ADP + D-fructose 6-phosphate (79% of the activity with glucose) [Saito 2002]; D-glucose + ATP -> ADP + D-glucose 6-phosphate (specific for ATP) [Saito 2002]; D-glucose + ATP -> ADP + D-glucose 6-phosphate (preferred specificity for glucose) [Saito 2002]; D-mannose + ATP -> ADP + D-mannose 6-phosphate (55% of the activity with glucose) [Saito 2002]; not: ADP [Saito 2002]; not: UTP [Saito 2002]; not: diphosphate [Saito 2002]; not: D-galactose [Saito 2002]; not: ITP [Saito 2002]; not: GTP [Saito 2002]; not: CTP [Saito 2002]
Cofactors in Toxoplasma gondii: ATP [Saito 2002]
Inhibitors (-) in Toxoplasma gondii: not inhibited by D-fructose 6-phosphate, ADP; not inhibited by D-glucose 6-phosphate; not inhibited by trehalose 6-phosphate [Saito 2002]
KM in Toxoplasma gondii: 0.008 mM for D-glucose (at 37°C, pH 7) [Saito 2002]; 1.05 mM for ATP (at 37°C, pH 7) [Saito 2002]
kcat in Toxoplasma gondii: 3.32 s-1 for ATP (at 37°C, pH 7) [Saito 2002]; 3.47 s-1 for D-glucose (at 37°C, pH 7) [Saito 2002]
Specific activity in Toxoplasma gondii: 4.04 µmol/min/mg (recombinant hexokinase, expressed in Escherichia coli BL21, at 37°C, pH 7) [Saito 2002]
Localisation in Toxoplasma gondii: cytosol (in both cytosol and membrane fractions, hexokinase weakly associates with the membrane or particulate fraction) [Saito 2002]; membrane (in both cytosol and membrane fractions, hexokinase weakly associates with the membrane or particulate fraction) [Saito 2002]
Source tissue in Toxoplasma gondii: tachyzoite [Saito 2002]
Post-translational modification in Toxoplasma gondii: a posttranslational modification leading to membrane binding may occur [Saito 2002]
Subunits in Toxoplasma gondii: x * 51000, SDS-PAGE, x * 51465, calculated from the amino acid sequence [Saito 2002]
Molecular weight in Toxoplasma gondii: 51000 Da (x * 51000, SDS-PAGE, x * 51465, calculated from the amino acid sequence) [Saito 2002]; 51465 Da (x * 51000, SDS-PAGE, x * 51465, calculated from the amino acid sequence) [Saito 2002]
pH optimum in Toxoplasma gondii: 7 [Saito 2002]
pH range in Toxoplasma gondii: 6.5-8 (more than 80% of the maximal activity between pH 6.5 and 8) [Saito 2002]
Temperature optimum in Toxoplasma gondii: 37 °C (assay at) [Saito 2002]
pI in Toxoplasma gondii: 5.82 [Saito 2002]
Stability in Toxoplasma gondii: one cycle of freezing and thawing, no loss of activity [Saito 2002]
Storage in Toxoplasma gondii: 4°C, 20 mM Tris-HCl, pH 8, 30% glycerol, 100 mM NaCl, 2 mM CaCl2, 0.1 mM EDTA, 1 mM dithiothreitol, 1 week, about 10% loss of activity [Saito 2002]
Cloning in Toxoplasma gondii: hexokinase gene is cloned and expressed in Escherichia coli BL21, amino acid sequence, single copy gene [Saito 2002]
Purification in Toxoplasma gondii: recombinant hexokinase, expressed in Escherichia coli BL21 [Saito 2002]

Protein in Ogataea angusta: studied in [Laht 2002]; GLK1 (Q96VP5) (methylotrophic yeast) [Karp 2003]
Natural substrates and products in Ogataea angusta: ATP + D-glucose -> ADP + D-glucose 6-phosphate [Laht 2002]; ATP + D-glucose -> ADP + D-glucose 6-phosphate (enzyme mediates glucose repression) [Karp 2003]
Substrates and products in Ogataea angusta: ATP + 2-deoxy-D-glucose -> ADP + 2-deoxy-D-glucose 6-phosphate [Laht 2002]; ATP + D-mannose -> ADP + D-mannose 6-phosphate [Laht 2002]; ATP + 2-deoxy-D-glucose -> ADP + 2-deoxy-D-glucose 6-phosphate (17% of activity with D-fructose at 50 mM substrate concentration) [Karp 2003]; ATP + D-fructose -> ADP + D-fructose 6-phosphate (best substrate) [Karp 2003]; ATP + D-glucosamine -> ADP + D-glucosamine 6-phosphate (8% of activity with D-fructose at 50 mM substrate concentration) [Karp 2003]; ATP + D-glucose -> ADP + D-glucose 6-phosphate (39% of activity with D-fructose at 50 mM substrate concentration) [Karp 2003]; ATP + D-mannose -> ADP + D-mannose 6-phosphate (33% of activity with D-fructose at 50 mM substrate concentration) [Karp 2003]; no activity with D-xylose, D-galactose, and methyl-alpha-D-glucoside [Karp 2003]
Cofactors in Ogataea angusta: ATP [Karp 2003]
Metals and ions in Ogataea angusta: Mg2+ [Karp 2003]
Inhibitors (-) in Ogataea angusta: ADP [Karp 2003]; trehalose 6-phosphate (competitive to D-glucose) [Karp 2003]
Ki in Ogataea angusta: 0.012 mM for trehalose 6-phosphate (pH 7.5, 37°C) [Karp 2003]
KM in Ogataea angusta: 0.05 mM for D-glucose (pH 7.5) [Laht 2002]; 0.28 mM for ATP (pH 7.5) [Laht 2002]; 0.26 mM for D-glucose (pH 7.5, 37°C) [Karp 2003]; 1.1 mM for D-fructose (pH 7.5, 37°C) [Karp 2003]
Specific activity in Ogataea angusta: activity in different strains, overview [Karp 2003]; 95.7 µmol/min/mg (purified enzyme, substrate D-glucose) [Karp 2003]; 268.8 µmol/min/mg (purified enzyme, substrate D-fructose) [Karp 2003]
Subunits in Ogataea angusta: x * 54200, about, sequence calculation [Karp 2003]
Molecular weight in Ogataea angusta: 51600 Da (calculated from amino acid sequence) [Laht 2002]; 54200 Da (x * 54200, about, sequence calculation) [Karp 2003]
pH optimum in Ogataea angusta: 8.5 [Karp 2003]
pH range in Ogataea angusta: 7.5-8.5 (91% of maximal activity at pH 7.5, maximal activity at pH 8.5) [Karp 2003]
Temperature optimum in Ogataea angusta: 37 °C (assay at) [Karp 2003]
Cloning in Ogataea angusta: expression in Hansenula polymorpha A31-10 [Laht 2002]; expression in Saccharomyces cerevisiae [Laht 2002]; complementary cloning in the glucose-growth-deficient double kinase-negative mutant strain A31-10, DNA and amino acid sequence determination and analysis, phylogenetic tree [Karp 2003]
Purification in Ogataea angusta: 106fold by 2 steps of ion exchange chromatography, and gel filtration [Karp 2003]
Names used in Ogataea angusta: HPGLK1 [Karp 2003]

Protein in Kluyveromyces lactis: RAG5 (P33284) (crabtree-negative yeast, gene RAG5) [Bar 2003]; studied in [Kuettner 2007]; RAG5 (P33284) [Kuettner 2010]
Natural substrates and products in Kluyveromyces lactis: ATP + D-glucose -> ADP + D-glucose 6-phosphate [Bar 2003]; the enzyme is the only glucose and fructose phosphorylating enzyme, which is upregulating glucose transport and also mediating glucose repression [Bar 2003]
Cofactors in Kluyveromyces lactis: ATP [Bar 2003]
Metals and ions in Kluyveromyces lactis: Mg2+ [Bar 2003]
Inhibitors (-) in Kluyveromyces lactis: inactivation by autophosphorylation at Ser157 utilizing MgATP2-, first order kinetics reaveal an extrapolated residual activity of about 60% [Bar 2003]
KM in Kluyveromyces lactis: stopped-flow steady-state kinetics, dissociation constants of the monomer-homodimer equilibria [Bar 2003]; 0.196 mM for D-glucose (pH 7.4, 25°C, recombinant enzyme at 0.001 mg/ml) [Bar 2003]; 0.226 mM for ATP (pH 7.4, 25°C, recombinant enzyme at 0.001 mg/ml) [Bar 2003]; 0.39 mM for ATP (pH 7.4, 25°C, recombinant enzyme at 1.0 mg/ml) [Bar 2003]; 0.451 mM for D-glucose (pH 7.4, 25°C, recombinant enzyme at 1.0 mg/ml) [Bar 2003]
Post-translational modification in Kluyveromyces lactis: phosphoprotein [Kuettner 2010]
Subunits in Kluyveromyces lactis: dimer (2 * 54000, recombinant enzyme, SDS-PAGE and sedimentation equilibrium, 2 * 53476, recombinant enzyme, mass spectrometry and sedimentation equilibrium) [Bar 2003]; monomer (1 * 54000, recombinant enzyme, SDS-PAGE and sedimentation equilibrium, 1 * 53476, recombinant enzyme, mass spectrometry and sedimentation equilibrium) [Bar 2003]; dissociation constants of the monomer-homodimer equilibria, hydrodynamic [Bar 2003]; KlHxk1 exists in a monomer-homodimer equilibrium which is presumed to play a role in metabolic regulation [Kuettner 2007]; homodimer (crystal structure: The dimer has a head-to-tail arrangement such that the small domain of one subunit interacts with the large domain of the other subunit. Dimer formation requires favorable interactions of the 15 N-terminal amino acids that are part of the large domain with amino acids of the small domain of the opposite subunit, respectively) [Kuettner 2010]
Molecular weight in Kluyveromyces lactis: 53476 Da (1 * 54000, recombinant enzyme, SDS-PAGE and sedimentation equilibrium, 1 * 53476, recombinant enzyme, mass spectrometry and sedimentation equilibrium) [Bar 2003]; 53476 Da (2 * 54000, recombinant enzyme, SDS-PAGE and sedimentation equilibrium, 2 * 53476, recombinant enzyme, mass spectrometry and sedimentation equilibrium) [Bar 2003]; 54000 Da (1 * 54000, recombinant enzyme, SDS-PAGE and sedimentation equilibrium, 1 * 53476, recombinant enzyme, mass spectrometry and sedimentation equilibrium) [Bar 2003]; 54000 Da (2 * 54000, recombinant enzyme, SDS-PAGE and sedimentation equilibrium, 2 * 53476, recombinant enzyme, mass spectrometry and sedimentation equilibrium) [Bar 2003]
pH optimum in Kluyveromyces lactis: 7.4 (assay at) [Bar 2003]
Temperature optimum in Kluyveromyces lactis: 25 °C (assay at) [Bar 2003]
Crystal structure in Kluyveromyces lactis: crystallization employing ammonium sulfate, diammonium phosphate or polyethylene glycol 6000 at pH values of 8.0-9.5 gives seven different crystal forms of KlHxk1. Crystallographic data to 1.66 A resolution are obtained using synchrotron radiation [Kuettner 2007]; sitting-drop vapour diffusion technique employing ammonium sulfate, diammonium phosphate or polyethylene glycol 6000 at pH values of 8.0-9.5 gives seven different crystal forms of KlHxk1. Crystallographic data to 1.66 A resolution are obtained using synchrotron radiation [Kuettner 2007]; in five crystal forms, a symmetrical ring-shaped homodimer is observed, corresponding to the physiological dimer existing in solution as shown by small-angle X-ray scattering. The dimer has a head-to-tail arrangement such that the small domain of one subunit interacts with the large domain of the other subunit. Dimer formation requires favorable interactions of the 15 N-terminal amino acids that are part of the large domain with amino acids of the small domain of the opposite subunit, respectively [Kuettner 2010]
Cloning in Kluyveromyces lactis: gene RAG5, overexpression in enzyme-deficient strain JA6DELTArag5 [Bar 2003]
Purification in Kluyveromyces lactis: recombinant enzyme from enzyme-deficient strain JA6DELTArag5, 25fold by anion exchange chromatography and ammonium sulfate fractionation [Bar 2003]; gel filtration [Kuettner 2010]
Names used in Kluyveromyces lactis: KlHxk1 [Bar 2003, Kuettner 2007, Kuettner 2010]; Rag5p [Bar 2003]

References:
[Schmatz D.M.; Baginsky W.F.; Turner 1989] Schmatz D.M.; Baginsky W.F.; Turner, M.J. Evidence for and characterization of a mannitol cycle in Eimeria tenella (1989), Mol. Biochem. Parasitol., 32, 263-270.
[Tsai 1998] Tsai, C.S.; Chen, Q. Purification and kinetic characterization of hexokinase and glucose-6-phosphate dehydrogenase from Schizosaccharomyces pombe (1998), Biochem. Cell Biol., 76, 107-113.
[Doerr 2003] Doerr, C.; Zaparty, M.; Tjaden, B.; Brinkmann, H.; Siebers, B. The hexokinase of the hyperthermophile Thermoproteus tenax. ATP-dependent hexokinases and ADP-dependent glucokinases, two alternatives for glucose phosphorylation in Archaea (2003), J. Biol. Chem., 278, 18744-18753.
[Petit 1996] Petit, T.; Blazquez, M.A.; Gancedo, C. Schizosaccharomyces pombe possesses an unusual and a conventional hexokinase: Biochemical and molecular characterization of both hexokinases (1996), FEBS Lett., 378, 185-189.
[Saito 2002] Saito, T.; Maeda, T.; Nakazawa, M.; Takeuchi, T.; Nozaki, T.; Asai, T. Characterisation of hexokinase in Toxoplasma gondii tachyzoites (2002), Int. J. Parasitol., 32, 961-967.
[Kroschewski 2000] Kroschewski, H.; Ortner, S.; Steipe, B.; Scheiner, O.; Wiedermann, G.; Duchene, M. Differences in substrate specificity and kinetic properties of the recombinant hexokinases HXK1 and HXK2 from Entamoeba histolytica (2000), Mol. Biochem. Parasitol., 105, 71-80.
[Laht 2002] Laht, S.; Karp, H.; Kotka, P.; Jarviste, A.; Alamae, T. Cloning and characterization of glucokinase from a methylotrophic yeast Hansenula polymorpha: different effects on glucose repression in H. polymorpha and Saccharomyces cerevisiae (2002), Gene, 296, 195-203.
[Karp 2003] Karp, H.; Jarviste, A.; Kriegel, T.M.; Alamae, T. Cloning and biochemical characterization of hexokinase from the methylotrophic yeast Hansenula polymorpha (2003), Curr. Genet., 44, 268-276.
[Bar 2003] Bar, D.; Golbik, R.; Hubner, G.; Lilie, H.; Muller, E.C.; Naumann, M.; Otto, A.; Reuter, R.; Breunig, K.D.; Kriegel, T.M. The unique hexokinase of Kluyveromyces lactis. Molecular and functional characterization and evaluation of a role in glucose signaling (2003), J. Biol. Chem., 278, 39280-39286.
[Kuettner 2007] Kuettner, E.B.; Kriegel, T.M.; Keim, A.; Naumann, M.; Straeter, N. Crystallization and preliminary X-ray diffraction studies of hexokinase KlHxk1 from Kluyveromyces lactis (2007), Acta Crystallogr. Sect. F, 63, 430-433.
[Claeyssen 2007] Claeyssen, E.; Rivoal, J. Isozymes of plant hexokinase: occurrence, properties and functions (2007), Phytochemistry, 68, 709-731.
[Claeyssen 2006] Claeyssen, E.; Wally, O.; Matton, D.P.; Morse, D.; Rivoal, J. Cloning, expression, purification, and properties of a putative plasma membrane hexokinase from Solanum chacoense (2006), Protein Expr. Purif., 47, 329-339.
[Kuettner 2010] Kuettner, E.B.; Kettner, K.; Keim, A.; Svergun, D.I.; Volke, D.; Singer, D.; Hoffmann, R.; Mueller, E.C.; Otto, A.; Kriegel, T.M.; Straeter, N. Crystal structure of hexokinase KlHxk1 of Kluyveromyces lactis: a molecular basis for understanding the control of yeast hexokinase functions via covalent modification and oligomerization (2010), J. Biol. Chem., 285, 41019-41033.
[Troncoso-Ponce 2011] Troncoso-Ponce, M.A.; Rivoal, J.; Dorion, S.; Moisan, M.C.; Garces, R.; Martinez-Force, E. Cloning, biochemical characterization and expression of a sunflower (Helianthus annuus L.) hexokinase associated with seed storage compounds accumulation (2011), J. Plant Physiol., 168, 299-308.
[Sun 2016] Sun, M.; Liao, S.; Zhang, L.; Wu, C.; Qi, N.; Lv, M.; Li, J.; Lin, X.; Zhang, J.; Xie, M.; Zhu, G.; Cai, J. Molecular and biochemical characterization of Eimeria tenella hexokinase (2016), Parasitol. Res., 115, 3425-3433.